MNXR145851: 5-beta-cholestane-3-alpha,7-alpha,12-alpha-triol 27-hydroxylase

Reaction: (25R)-5beta-cholestane-3alpha,7alpha,12alpha,26-tetrol + NADP(+) + H2O = H(+) + 5beta-cholestane-3alpha,7alpha,12alpha-triol + O2 + NADPH
Mass and charge balanced.
EC numbers: 1.14.13.15 (Transferred entry: 1.14.15.15); 1.14.15.15 (cholestanetriol 26-monooxygenase)

The same reaction in each source database:
- BiGG P45027A11m (5-beta-cholestane-3-alpha,7-alpha,12-alpha-triol 27-hydroxylase): H2O H2O + Nicotinamide adenine dinucleotide phosphate + 3alpha,7alpha,12alpha,26-Tetrahydroxy-5beta-cholestane = H+ + Nicotinamide adenine dinucleotide phosphate - reduced + O2 O2 + 3alpha,7alpha,12alpha-Trihydroxy-5beta-cholestane
- BiGG r0741 (5Beta-Cholestane-3Alpha, 7Alpha, 12Alpha-Triol, NADPH:Oxygen Oxidoreductase (26-Hydroxylating) Bile Acid Biosynthesis): H2O H2O + Nicotinamide adenine dinucleotide phosphate + 3alpha,7alpha,12alpha,26-Tetrahydroxy-5beta-cholestane = H+ + Nicotinamide adenine dinucleotide phosphate - reduced + O2 O2 + 3alpha,7alpha,12alpha-Trihydroxy-5beta-cholestane
- SABIO-RK 4458: H+ + NADPH + O2 + 3alpha,7alpha,12alpha-Trihydroxy-5beta-cholestane = H2O + NADP+ + 3alpha,7alpha,12alpha,26-Tetrahydroxy-5beta-cholestane
- ModelSEED rxn03284 (5beta-Cholestane-3alpha,7alpha,12alpha-triol,NADPH:oxygen oxidoreductase (26-hydroxylating); 5beta-Cholestane-3alpha,7alpha,12alpha-triol,NADPH:oxygen; 5beta-cholestane-3alpha,7alpha,12alpha-triol 26-hydroxylase; 5beta-cholestane-3alpha,7alpha,12alpha-triol hydroxylase; 5beta-cholestane-3alpha,7alpha,12alpha-triol,NADPH:oxygen oxidoreductase (26-hydroxylating); CYP27A; CYP27A1; R04807; cholestanetriol 26-hydroxylase; cholestanetriol 26-monooxygenase; cholesterol 27-hydroxylase; cytochrome P450 27A1'; oxidoreductase (26-hydroxylating); sterol 26-hydroxylase; sterol 27-hydroxylase): NADPH + O2 + H+ + 3alpha,7alpha,12alpha-Trihydroxycoprostane = H2O + NADP + 5beta-Cholestane-3alpha,7alpha,12alpha,26-tetrol
- VMH HMR_1802: O2 + h + Nicotinamide adenine dinucleotide phosphate - reduced + 5beta-cholestane-3alpha,7alpha,12alpha-triol => Water + Nicotinamide adenine dinucleotide phosphate + 5Beta-Cholestane-3Alpha,7Alpha,12Alpha,27-Tetraol
- VMH P45027A11m: O2 + h + Nicotinamide adenine dinucleotide phosphate - reduced + 5beta-cholestane-3alpha,7alpha,12alpha-triol => Water + Nicotinamide adenine dinucleotide phosphate + 5beta-cholestane-3alpha,7alpha,12alpha,26-tetrol
- VMH r0741: O2 + h + Nicotinamide adenine dinucleotide phosphate - reduced + 5beta-cholestane-3alpha,7alpha,12alpha-triol => Water + Nicotinamide adenine dinucleotide phosphate + 5beta-cholestane-3alpha,7alpha,12alpha,26-tetrol
